Glycerophospholipid metabolism in Bartonella quintana (strain Toulouse) (Rochalimaea quintana)

Class: Membrane lipid metabolism

Member: Glycerol-3-phosphate dehydrogenase [NAD(P)+], gene gpsA (BQ01190), UniProt Q6G0U8, EC 1.1.1.94
  dihydroxyacetone phosphate + NADH + H(+) => sn-glycerol 3-phosphate + NAD(+) [RHEA:11092]
  dihydroxyacetone phosphate + NADPH + H(+) => sn-glycerol 3-phosphate + NADP(+) [RHEA:11096]
  Location: Cytoplasm
  Function: Catalyzes the reduction of the glycolytic intermediate dihydroxyacetone phosphate (DHAP) to sn-glycerol 3-phosphate (G3P), the key precursor for phospholipid synthesis.
  Evidence for the pathway: by sequence model
